Organism: Arabidopsis thaliana

Receptors in cell-cell communication lists:
1. CLV2 (Receptor-like protein CLAVATA2): listed by PlantPhoneDB; from literature
2. CRN (Inactive leucine-rich repeat receptor-like protein kinase CORYNE): listed by PlantPhoneDB; from literature

Ligand: CLE16
Protein name: CLAVATA3/ESR (CLE)-related protein 16